# mannan polymerase I complex VAN1 subunit
KEGG ortholog K05530
Symbol: VAN1
EC: 2.4.1.-

## Pathways
* Various types of N-glycan biosynthesis (map00513)
* Metabolic pathways (map01100)

## Modules
* N-glycan biosynthesis, high-mannose type (M00074)

## Genes in model organisms
* Saccharomyces cerevisiae (budding yeast): VAN1

## Cross-references
* GO: 0000009
* CAZy: GT62
